Causal activity model. Organism: Danio rerio.

1. activity of ltbp3 [PMID 28049660]
   part of: transforming growth factor beta receptor signaling pathway [PMID 28049660]
   is causally upstream of, positive effect (+) step 2 (mir145 mRNA binding) [PMID 28049660]
2. mRNA binding, enabled by mir145 [PMID 28049660]
   input: zeb1a [PMID 28049660]
   part of: miRNA-mediated post-transcriptional gene silencing (input zeb1a) [PMID 28049660]
   directly negatively regulates (-) step 5 (zeb1a activity) [PMID 28049660]; step 3 (zeb1a activity) [PMID 28049660]
3. activity of zeb1a [PMID 28049660]
   is causally upstream of or within step 4 (tissue migration) [PMID 28049660]
4. tissue migration
   occurs in: lateral plate mesoderm [PMID 28049660]
   part of: smooth muscle tissue development (results in development of smooth muscle (part of intestine)) [PMID 28049660]
5. activity of zeb1a [PMID 28049660]
   is causally upstream of step 6 (cell maturation) [PMID 28049660]
6. cell maturation
   results in maturation of: smooth muscle (part of intestine) [PMID 28049660]
   is causally upstream of gastro-intestinal system smooth muscle contraction [PMID 28049660]
7. activity of ltbp3 [PMID 28049660]
   part of: transforming growth factor beta receptor signaling pathway [PMID 28049660]
   is causally upstream of, positive effect (+) step 8 (mir145 mRNA binding) [PMID 28049660]
8. mRNA binding, enabled by mir145 [PMID 28049660]
   input: tgfbr1b [PMID 28049660]
   part of: miRNA-mediated post-transcriptional gene silencing (input tgfbr1b) [PMID 28049660]
   directly negatively regulates (-) step 9 (tgfbr1b activity) [PMID 28049660]
9. activity of tgfbr1b [PMID 28049660]
   part of: transforming growth factor beta receptor signaling pathway [PMID 28049660]
10. activity of ltbp3 [PMID 28049660]
   part of: transforming growth factor beta receptor signaling pathway [PMID 28049660]
   is causally upstream of, positive effect (+) step 11 (mir145 mRNA binding) [PMID 28049660]
11. mRNA binding, enabled by mir145 [PMID 28049660]
   input: foxo1a [PMID 28049660]
   part of: miRNA-mediated post-transcriptional gene silencing (input foxo1a) [PMID 28049660]
   directly negatively regulates (-) step 14 (foxo1a activity) [PMID 28049660]; step 12 (foxo1a activity) [PMID 28049660]
12. activity of foxo1a [PMID 28049660]
   is causally upstream of or within step 13 (smooth muscle cell proliferation) [PMID 28049660]
13. smooth muscle cell proliferation
   part of: smooth muscle tissue development (results in development of smooth muscle (part of intestine)) [PMID 28049660]
14. activity of foxo1a [PMID 28049660]
   is causally upstream of or within step 15 (smooth muscle cell differentiation) [PMID 28049660]
15. smooth muscle cell differentiation
   part of: smooth muscle tissue development (results in development of smooth muscle (part of intestine)) [PMID 28049660]

Gene products: foxo1a, ltbp3, mir145, tgfbr1b, zeb1a

Model: Intestinal smooth muscle cell differentiation via foxo1a, mir145, tgfr1b, ltbp3, zeb1a (D. rerio)